dolabradiene synthase
KEGG ortholog K23171
Symbol: KSL4
EC: 4.2.3.196

## Reactions catalysed
ent-Copalyl diphosphate <=> Dolabradiene + Diphosphate (R12258)

## Functional classification
KEGG Orthology (KO) > Not Included in Pathway or Brite > Unclassified: metabolism > Enzymes with EC numbers
Enzymes > 4. Lyases > 4.2  Carbon-oxygen lyases > 4.2.3  Acting on phosphates > 4.2.3.196  dolabradiene synthase

## References
Mafu S et al. Discovery, Biosynthesis and Stress-Related Accumulation of Dolabradiene-Derived Defenses in Maize. Plant Physiol 176:2677-2690 (2018) doi:10.1104/pp.17.01351
